Text mining of the figure suggests these Homo sapiens genes: STAT3, PTEN, EGFR
Text mining of the figure suggests these Mus musculus genes: Stat3, Pten, Egfr

Caption: miR-21 has been shown to inhibit both PTEN and RECK2 as well as to upregulate EGFR in gliomas. These pathways are directly linked to tumor immune suppression. In breast cancer, miR-155 has been shown to induce the STAT3 pathway []; it has yet to be explored in gliomas. The miRNAs highlighted in white text have been predicted to interact with STAT3, but this has not yet been demonstrated.
Paper: miRNA-mediated immune regulation and immunotherapeutic potential in glioblastoma. Krishan Jethwa, et al. Clin Investig (Lond). ;1(12):1637-1650. PMC3314429, F2
Pathway figure: miRNA-mediated immune regulation and immunotherapeutic potential in glioblastoma
